Regulon: YLR278C regulon
Organism: Saccharomyces cerevisiae S288c
Source: YEASTRACT+
Targets: 426 genes: 0 with DNA binding evidence, 426 with expression evidence, 0 with both
Sign: positive means that the factor raises the gene's expression
Systematic name: YLR278C
Product: uncharacterized protein

Microarray analysis - WT vs TF Deletion (indirect evidence; Reimand 2010, PMID 20385592). Strain BY4741; S288C; R1158. Condition: Standard YPD conditions Dataset ewxtracted from The Longhorn Array Database (LAD). Transcription factor gene deletion. Genes positively regulated (311):
YBR089W, FES1, CKS1, CNS1, ARL1, NTC20, YPT10, SLM6, DPB3, HMLALPHA2, KRR1, RRP7, BUD23, YCR099C, TRM8, RDI1, PCL2, YDL041W, SLX5, YRB1, GCV1, RRP1, DPB4, RUB1, GIR2,
TAF10, YDR209C, CPP2, YDR220C, RNH202, RTT103, BFR2, SKP1, PEX3, FCF1, SVF1, SEM1, ATO3, NCB2, RRP17, TIF35, VMA8, RAD23, SMB1, CHZ1, YPT31, RSM18, VHR2, LSM4, NSA2,
LCP5, YFL068W, EMP47, YPT1, CDC14, PTR3, SMC2, QCR6, ERJ5, TAN1, NSA1, MLC1, RPB9, MCY1, TIM21, VHT1, PAC10, YGR079W, GTF1, NUP57, PRE9, ENP2, NAT2, RPL24B, CLC1,
RBG2, HGH1, MRPL9, NOP19, PUP2, PXR1, YRF1-3, GPA1, ARD1, ARG4, LRP1, BZZ1, ORC6, YHS7, YCK1, CRP1, IMP3, SKG6, DBP8, UTP9, RPN10, TPM2, RRT14, RHO3, UTP25,
AGE2, TIM44, URM1, DSN1, GON7, RPA34, SFH5, LSM1, MTC1, ALB1, ASF1, GZF3, POL31, NNF1, MGM101, YRA2, EBP2, ELF1, DBR1, RPC25, SRP21, RAD27, YKL111C, KTI12, UTP11,
YKL063C, VPS24, MAK11, MRT4, YPT52, RPC37, NAP1, TRM2, MTD1, RPF2, HIF1, SOF1, SED5, RSC58, NFG1, STU2, MLO50, FCF2, IES3, RFU1, BUD20, BOS1, SIC1, ARP6, IOC2,
YLR101C, DIP2, TOS4, PEX13, HCR1, RSA3, YPT6, YLR278C, CDC3, SFH1, BUD8, ILV5, REH1, BER1, TSR2, LSM3, FPR4, DAT1, YML108W, UTP14, DUS1, TEM1, YML053C, YOX1, TAF11,
CDC5, TAF4, SOK2, CCS1, CSM3, MOT3, NPL6, FDO1, SPT21, VTI1, CEF1, SCJ1, ERG8, TAF7, RNH1, RNA1, TAF9, RNT1, TIF11, DYN3, PRE5, ZIM17, STB1, KRI1, RFC3,
PCL1, MRPL10, POP3, LTO1, CSL4, YNL228W, IES2, RHO5, NOP13, BNI5, CUZ1, NAF1, CYB5, NOP15, YAF9, OCA1, RAS2, RHO2, YNL089C, END3, TPM1, MKS1, IMP4, RNH201, YDJ1,
ARP5, RPC34, MRPL50, ZNG1, ESF2, GRE2, YOL150C, DCP1, HRT1, HRP1, MCH4, PAP2, TRM10, PSH1, NOP12, PRE6, RCL1, CSI2, TOP1, UTP23, TSR3, SFM1, HST3, BUB3, EXO1,
HIR2, YOR041C, CUE5, NOB1, SGO1, CDC21, UFE1, BUD21, TMA46, SLK19, BFR1, YOR200W, MRM1, HIS3, YOR203W, TMA16, RPT4, RPN8, YOR263C, DSE3, PLP2, RRP36, RRS1, RRG7, FRT1,
SNX3, VTS1, PRE10, SCP1, ACM1, BBP1, RPL36B, SRP68, YAR1, SRP72, AFT2, ETL1, PRP46, NOP53, TAF14, TFB2, MRP51, IDI1, PEX25, SEN54, YPL068C, LGE1, MET31, SWI1, RLF2,
CCL1, BRR1, ARO7, NOT5, MAK16, KIN3, ROX3, SHP1, YBL028C, RPL19B, TIP1

Microarray analysis - WT vs TF Deletion (indirect evidence; Reimand 2010, PMID 20385592). Strain BY4741; S288C; R1158. Condition: Standard YPD conditions Dataset ewxtracted from The Longhorn Array Database (LAD). Transcription factor gene deletion. Genes negatively regulated (115):
PHO5, SSE2, SDS24, YCL042W, GLK1, CIT2, HSP30, STP4, BSC1, YDL023C, GPD1, PST1, TPS2, HPR1, YDR222W, PHO8, PSP1, GLC3, MNN1, PIC2, SPI1, YER158C, ZRT1, MNP1, OLE1,
UGA1, FMP48, YGR127W, TPO2, YGR139W, SKN1, SOL4, MGA1, RIE1, TNA1, COS8, AIM17, PCL7, TIR3, NRE1, IRC9, YJL017W, DAN4, OCT1, RMA1, SFK1, MMO1, PHD1, HSP104, YPS1,
YPS3, YLR156W, YLR177W, TFS1, YLR232W, THI7, SYM1, YLR252W, GSY2, YLR297W, EXG1, ORM2, YLR374C, STP3, SKI2, PUN1, NDI1, TAF8, TSL1, MSS1, RCH1, ARG80, ISF1, YMR084W, YMR103C,
YPK2, PGM2, GAT2, NDE1, YMR181C, GAD1, CHS1, YGP1, LEU4, YNL033W, CIT1, ARE2, YNR066C, YNR071C, MDH2, SMF1, IZH4, HMS1, NRT1, ECM3, IRC14, HRK1, TPO4, PYK2, FRE5,
YPL247C, USV1, ATG29, CQD1, YDC1, CIP1, CMR3, BDH2, UIP3, KTD1, UGA2, YRO2, PRY1, TDH1, UBX6
